# acetoacetate decarboxylase
KEGG ortholog K01574
Symbol: adc
EC: 4.1.1.4

[Reactions catalysed]
* Acetoacetate <=> Acetone + CO2 (R01366)

[Pathways]
* Butanoate metabolism (map00650)
* Metabolic pathways (map01100)

[Modules]
* Ketone body biosynthesis, acetyl-CoA => acetoacetate/3-hydroxybutyrate/acetone (M00088)

[Functional classification]
* Enzymes > 4. Lyases > 4.1  Carbon-carbon lyases > 4.1.1  Carboxy-lyases > 4.1.1.4  acetoacetate decarboxylase

[Cross-references]
* COG: COG4689
* GO: 0047602

[References]
* Gerischer U and Durre P. Cloning, sequencing, and molecular analysis of the acetoacetate decarboxylase gene region from Clostridium acetobutylicum. J Bacteriol 172:6907-18 (1990) PMID:2254264
